# 7,9,12-Decaketide intermediate 6 <=> 12-Deoxyaklanonic acid
KEGG reaction R09326

[Equation]
7,9,12-Decaketide intermediate 6 <=> 12-Deoxyaklanonic acid

[Compounds]
  12-Deoxyaklanonic acid (C12420, C21H18O7)
  7,9,12-Decaketide intermediate 6 (C18335, C21H21O8SR)

[Substrate-product pairs]
  12-Deoxyaklanonic acid / 7,9,12-Decaketide intermediate 6 (RC02512)

[Pathways]
  Biosynthesis of type II polyketide products (map01057)
  Metabolic pathways (map01100)
  Biosynthesis of secondary metabolites (map01110)

[Orthologs]
  cyclase (oxyN, snoaM, K14250)

[Comment]
  cyclase, dpsY, aknW
